# Respiratory Tract Infections
Organism: Homo sapiens
Source: DisGeNet, disease

Members (3):
- FBLN5, LEPR, RPGR